The Role of Insulin C-Peptide in the Coevolution Analyses of the Insulin Signaling Pathway: A Hint for Its Functions
The Role of Insulin C-Peptide in the Coevolution Analyses of the Insulin Signaling Pathway: A Hint for Its Functions. Shuai Wang, et al. PLoS One. 2012;7(12):e52847. PMC3531361, Figure 4

The red nodes represent the amino acid residues from B-chain and the yellow nodes represent the amino acid residues from signal peptide; The green nodes represent amino acid residues from C-peptides.
